Pathway figure: Dendritic cells in progression and pathology of HIV infection
Paper: Dendritic cells in progression and pathology of HIV infection. Olivier Manches, et al. Trends Immunol. ;35(3):114-122. PMC3943663, F1
Possible Homo sapiens genes, matched automatically to the figure's text: CD4, CXCR4, CCR5, ICAM1, TRIM5, SAMHD1

Caption: HIV binding to CD4 and CXCR4 or CCR5 allows infection of DC through fusion with the cell membrane. However, several restrictions factors (red) prevent efficient infection of DC, acting at different stages. TRIM5α binds to the incoming viral capsid to perturb its timely disassembly. SAMHD1 very potently blocks HIV infection, potentially through depletion of deoxynucleotides necessary for successful reverse transcription. APOBEC3G is incorporated into newly made virions, and induces hypermutations in newly infected cells during reverse transcription. Tetherin prevents viral budding and release. Type I IFN signaling secreted by pDC can potentiate HIV restriction (not depicted). Despite low infectivity, DC can participate to CD4+ T cells trans-infection. HIV attachment to DC through C-type lectins, such as DC-SIGN, can lead to endocytosis and storage of intact virions, or to its retention on the cell surface. HIV into multivesicular bodies can be delivered through an exocytic route that converges with the exosome dissemination pathway. Alternatively, virions trapped on the surface of DC can be directly transmitted to target T cells. The efficiency of trans-infection is highly augmented by the formation of an ‘infectious synapse’, which concentrate virions and HIV receptors in a limited intercellular region. The interaction between the adhesion molecules (LFA-1, ICAM-1) help stabilize the infectious synapse. Newly formed virions from infected DC can also bud to be released in the infectious synapse and binding to HIV receptors on CD4+ T cells.
